Fatty acid biosynthesis in Haemophilus influenzae (strain 86-028NP)

Class: Lipid metabolism

Member: Acyl carrier protein, gene acpP (NTHI0243), UniProt Q4QP33
  Location: Cytoplasm
  Function: Carrier of the growing fatty acid chain in fatty acid biosynthesis.
  Evidence for the pathway: by sequence model
Member: 3-hydroxydecanoyl-[acyl-carrier-protein] dehydratase, gene fabA (NTHI1649), UniProt Q4QKK1, EC 4.2.1.59, 5.3.3.14
  a (3R)-hydroxyacyl-[ACP] = a (2E)-enoyl-[ACP] + H2O [RHEA:13097]
  (3R)-hydroxydecanoyl-[ACP] = (2E)-decenoyl-[ACP] + H2O [RHEA:41860]
  (2E)-decenoyl-[ACP] = (3Z)-decenoyl-[ACP] [RHEA:23568]
  Location: Cytoplasm
  Evidence for the pathway: by sequence model
Member: Beta-ketoacyl-[acyl-carrier-protein] synthase III, gene fabH (NTHI0247), UniProt Q4QP30, EC 2.3.1.180
  malonyl-[ACP] + acetyl-CoA + H(+) = 3-oxobutanoyl-[ACP] + CO2 + CoA [RHEA:12080]
  Location: Cytoplasm
  Evidence for the pathway: by sequence model
